Organisms with evidence: Physcomitrium patens
Source: PlantCyc 17.0

Reaction steps:
1. geranylgeranyl pyrophosphate + H2O => ent-16-a-hydroxy-kaurene + pyrophosphate
   enzyme: ent-kaurene synthase [Physcomitrium patens], encoded by CPS/KS; evidence: PMID 17064690. Note: A cDNA clone was isolated from the moss Physcomitrella patens and recombinantly expressed and characterized. The expressed protein is a bifunctional enzyme with similarity to the fungal bifunctional copalyl diphosphate synthase (CPS) and ent-kaurene synthase (KS). This enzyme catalyzes the conversion of all-trans-geranyl-geranyl diphosphate into ent-16-a-hydroxy-kaurene without the formation of the intermediate copalyl diphosphate as observed in higher plants. By mutation complementation studies, it was shown that the enzyme sequence has the signature motifs DVDD and DDYFD. The DVDD motif has the CPS actvity and the DDYFD has the KS activity.
2. geranylgeranyl pyrophosphate => ent-kaurene + pyrophosphate (EC 4.2.3)
   enzyme: ent-kaurene synthase [Physcomitrium patens], encoded by CPS/KS; evidence: PMID 17064690. Note: A cDNA clone was isolated from the moss Physcomitrella patens and recombinantly expressed and characterized. The expressed protein is a bifunctional enzyme with similarity to the fungal bifunctional copalyl diphosphate synthase (CPS) and ent-kaurene synthase (KS). This enzyme catalyzes the conversion of all-trans-geranyl-geranyl diphosphate into ent-16-a-hydroxy-kaurene without the formation of the intermediate copalyl diphosphate as observed in higher plants. By mutation complementation studies, it was shown that the enzyme sequence has the signature motifs DVDD and DDYFD. The DVDD motif has the CPS actvity and the DDYFD has the KS activity.

Genes (1): CPS/KS

Pathway name: ent-kaurene biosynthesis II

Identifier: PWY-6653
Pathway class: Gibberellin and Gibberellin Precursor Biosynthesis
Linked pathways: ent-kaurene -> superpathway of gibberellin GA₁₂ biosynthesis; geranylgeranyl pyrophosphate -> geranylgeranyl pyrophosphate biosynthesis
Expected taxonomic range: Opisthokonta; Bryopsida
References: PMID 17064690, 18391465, 9745028, 10803977, 16861806

Summary:
ent -kaurene is an important hydrocarbon precursor of gibberelin biosynthesis. It is formed by the two step cyclization of all-trans-geranyl-geranyl diphosphate via copalyl diphosphate. These compunds are produced by a number of fungi, and have been isolated and characterized from Phomopsis amygdali [PMID 18391465], Gibberella fujikuroi [PMID 9745028], [PMID 10803977], as well as in higher plants (see ent-kaurene biosynthesis I). However the phyllogentic analysis of the gene clusters of the above pathway in different organisms shows that the enzymes have evolved in an interesting manner. In lower forms like fungi and moss the key enzyme is a bifunctional enzyme that cyclizes the all-trans-geranyl-geranyl diphosphate directly to the ent kaurene products [PMID 17064690], in higher plants two distinct enzymes carry out the cyclization of all-trans-geranyl-geranyl diphosphate in a two step reaction [PMID 16861806]
